Organism: Homo sapiens

Receptors in cell-cell communication lists:
1. GABBR1 (Gamma-aminobutyric acid type B receptor subunit 1): listed by OmniPath ligrecextra; PMID 32871173, 30541966
2. GABBR2 (Gamma-aminobutyric acid type B receptor subunit 2): listed by OmniPath ligrecextra; PMID 32871173, 30541966
3. GABRA1+GABRB2: listed by OmniPath ligrecextra; PMID 23038269, 34417930
4. GABRA1+GABRB2+GABRD: listed by OmniPath ligrecextra; PMID 23038269, 34417930
5. GABRA1+GABRB2+GABRG2: listed by OmniPath ligrecextra; PMID 23038269, 34417930
6. GABRA1+GABRB3: listed by OmniPath ligrecextra; PMID 23038269, 34417930
7. GABRA1+GABRB3+GABRG2: listed by OmniPath ligrecextra; PMID 23038269, 34417930
8. GABRA2+GABRB3+GABRG2: listed by OmniPath ligrecextra; PMID 23038269, 34417930
9. GABRA3+GABRB3+GABRE: listed by OmniPath ligrecextra; PMID 23038269, 34417930
10. GABRA3+GABRB3+GABRG2: listed by OmniPath ligrecextra; PMID 23038269, 34417930
11. GABRA3+GABRB3+GABRQ: listed by OmniPath ligrecextra; PMID 23038269, 34417930
12. GABRA4+GABRB2+GABRD: listed by OmniPath ligrecextra; PMID 23038269, 34417930
13. GABRA4+GABRB3+GABRD: listed by OmniPath ligrecextra; PMID 23038269, 34417930
14. GABRA4+GABRB3+GABRG2: listed by OmniPath ligrecextra; PMID 23038269, 34417930
15. GABRA5+GABRB3+GABRG2: listed by OmniPath ligrecextra; PMID 23038269, 34417930
16. GABRA6+GABRB3+GABRD: listed by OmniPath ligrecextra; PMID 23038269, 34417930
17. GABRA6+GABRB3+GABRG2: listed by OmniPath ligrecextra; PMID 23038269, 34417930

Ligand: GAD1+SLC6A1